Curated chemical-gene interactions, Comparative Toxicogenomics Database
Organism: Rattus norvegicus

The compound results in increased expression of protein:
- Id1 (PMID 20522807)

Interactions in context:
- the compound inhibits the reaction [Monocrotaline results in decreased expression of ID1 mRNA] (PMID 20522807)

Effects on cell and tissue processes:
- the compound results in decreased cell population proliferation, in Myocytes, Smooth Muscle (PMID 20522807)
- [Oxygen deficiency co-treated with 2-(3,4-dimethoxybenzyl)-7-(1-(1-hydroxyethyl)-4-phenylbutyl)-5-methylimidazo(5,1-f)(1,2,4)triazin-4 (3H)-one co-treated with the compound] results in increased vasodilation, in Aorta (PMID 24899690)
- [Oxygen deficiency co-treated with 2-(3,4-dimethoxybenzyl)-7-(1-(1-hydroxyethyl)-4-phenylbutyl)-5-methylimidazo(5,1-f)(1,2,4)triazin-4 (3H)-one] promotes the reaction [the compound results in increased vasodilation], in Pulmonary Artery (PMID 24899690)
- the compound results in increased vasodilation, in Pulmonary Artery (PMID 24899690)

Compound: treprostinil (MeSH C427248)
